taylorflavin A, taylorflavin B biosynthetic gene cluster from Streptomyces hiroshimensis (MIBiG BGC0001959)

Organism: Streptomyces hiroshimensis (NCBI taxon 66424)
Biosynthetic class: other
Locus: MH743142.1
Annotation: completeness unknown, quality questionable.

Compounds
- taylorflavin A: C7H7N5O3, 209.0549 Da; SMILES CN1C(NC(C(C1=O)=N2)=NN(C)C2=O)=O; bioactivity: Antibiotic (antibacterial); structure evidence: NMR [doi:10.1021/acschembio.9b00049]; database ids npatlas:NPA025864
- taylorflavin B: C8H9N5O3, 223.0705 Da; SMILES CN1C(N(C)C(C(C1=O)=N2)=NN(C)C2=O)=O; bioactivity: Antibiotic (antibacterial); structure evidence: NMR [doi:10.1021/acschembio.9b00049]

Genes, in cluster order
- toxB (QBK46610.1; 201 aa, + strand): ToxB
- toxC (QBK46609.1; 570 aa, + strand): ToxC. predicted role: other
- toxA (QBK46611.1; 251 aa, + strand): ToxA
- toxD (QBK46612.1; 330 aa, + strand): ToxD. predicted role: other
- toxE (QBK46613.1; 376 aa, + strand): ToxE. predicted role: biosynthetic, additional
- tflA (QBK46614.1; 417 aa, + strand): TflA
- tflB (QBK46615.1; 246 aa, + strand): TflB. predicted role: biosynthetic, additional
- tflC (QBK46616.1; 200 aa, - strand): TflC
- tflD (QBK46617.1; 494 aa, - strand): TflD. predicted role: transport
- tflE (QBK46618.1; 216 aa, + strand): TflE. predicted role: regulatory

References: doi:10.1021/acschembio.9b00049